MNXR155455: Cytochrome c oxidase bb3 05 protons1 electron periplasm

Reaction: 2 PMF (MNXM01) [side 1] + 4 Ferrocytochrome (MNXM5750) [side 1] + O2 (MNXM735438) [side 1] = 2 PMF (MNXM01) [side 2] + 4 Ferricytochrome c (MNXM731967) [side 1] + 2 H2O (WATER) [side 1]
Not balanced or not checked. Transport between compartments.
Compounds:
- PMF (MNXM01; mnx:PMF), H, charge 1, SMILES [H+]
- Ferrocytochrome (MNXM5750; hmdb:HMDB0012947), C33H32FeN4O4, charge 2, SMILES C=CC1=C2C=C3C(C)=C(C)C4=[N+]3[Fe]35N6C(=C4)C(C)=C(CCC(=O)O)C6=CC4=[N+]3C(=CC(=C1C)N25)C(C)=C4CCC(=O)O
- O2 (MNXM735438; chebi:15379), O2, charge 0, SMILES O=O
- Ferricytochrome c (MNXM731967; biggM:ficytc)
- H2O (WATER; mnx:WATER), H2O, charge 0, SMILES [H]O[H]

The same reaction in each source database:
- BiGG CYTCBB3pp (Cytochrome c oxidase bb3 05 protons1 electron periplasm): H2O H2O [cytosol] + H+ [periplasm] + 2 Ferricytochrome c C42H52FeN8O6S2 [cytosol] = H+ [cytosol] + 0.5 O2 O2 [cytosol] + 2 Ferrocytochrome c C42H53FeN8O6S2 [cytosol]
